Organism: Homo sapiens

Receptors in cell-cell communication lists:
1. CD93 (Complement component C1q receptor): listed by Baccin 2019 (via LIANA), CellTalkDB, Cellinker (via LIANA), EMBRACE (via LIANA), LIANA consensus, LRdb, NicheNet v2, OmniPath ligrecextra, Ramilowski 2015, connectomeDB2020, iTALK; secreted ligand; literature supported; PMID 1377218
2. ITGA10+ITGB1: listed by CellChatDB (via LIANA), CellChatDB v2, CellPhoneDB (via LIANA), ICELLNET (via LIANA), LIANA consensus, OmniPath ligrecextra; COLLAGEN signalling; ecm-receptor; KEGG: hsa04512; PMID 15147720, 21421911, 16988024, 26857815
3. ITGA11+ITGB1: listed by CellChatDB (via LIANA), CellChatDB v2, CellPhoneDB (via LIANA), ICELLNET (via LIANA), LIANA consensus, OmniPath ligrecextra; COLLAGEN signalling; ecm-receptor; KEGG: hsa04512; PMID 15147720, 21421911, 16988024, 26857815
4. ITGA2+ITGB1: listed by CellChatDB (via LIANA), CellChatDB v2, CellPhoneDB (via LIANA), ICELLNET (via LIANA), LIANA consensus, OmniPath ligrecextra; COLLAGEN signalling; ecm-receptor; KEGG: hsa04512; stimulation; PMID 16988024, 26857815, 15147720, 21421911, 12123670
5. ADGRG6 (Adhesion G protein-coupled receptor G6): listed by CellChatDB v2, CellPhoneDB v5, ConnectomeDB2025, ICELLNET v2, OmniPath ligrecextra; ADGRG signalling; cell-cell contact; Adhesion by Collagen/Integrin; adhesion-adhesion; ECM interaction: Adhesion GPCR; inferred from the human pair; PMID 31462748, 28968187, 25118328
6. ITGA1+ITGB1: listed by CellChatDB (via LIANA), CellChatDB v2, CellPhoneDB (via LIANA), ICELLNET (via LIANA), LIANA consensus; COLLAGEN signalling; ecm-receptor; KEGG: hsa04512
7. ITGB3 (Integrin beta-3): listed by CellTalkDB, LIANA consensus, LRdb, NicheNet v2, OmniPath ligrecextra; stimulation; PMID 32196115
8. ITGB5 (Integrin beta-5): listed by CellTalkDB, LIANA consensus, LRdb, NicheNet v2, OmniPath ligrecextra; stimulation; PMID 32196115
9. CD44 (CD44 antigen): listed by CellChatDB (via LIANA), CellChatDB v2, LIANA consensus, OmniPath ligrecextra; COLLAGEN signalling; ecm-receptor; KEGG: hsa04512; stimulation
10. DDR1 (Epithelial discoidin domain-containing receptor 1): listed by Cellinker (via LIANA), ConnectomeDB2025, ICELLNET v2, NicheNet v2; ECM interaction: COL; PMID 16626936, 9659900
11. GP6 (Platelet glycoprotein VI): listed by CellChatDB (via LIANA), CellChatDB v2, LIANA consensus, OmniPath ligrecextra; COLLAGEN signalling; ecm-receptor; KEGG: hsa04512; stimulation
12. ITGA3+ITGB1: listed by CellChatDB (via LIANA), CellChatDB v2, LIANA consensus, OmniPath ligrecextra; COLLAGEN signalling; ecm-receptor; KEGG: hsa04512
13. ITGA9+ITGB1: listed by CellChatDB (via LIANA), CellChatDB v2, LIANA consensus, OmniPath ligrecextra; COLLAGEN signalling; ecm-receptor; KEGG: hsa04512
14. ITGAV+ITGB8: listed by CellChatDB (via LIANA), CellChatDB v2, LIANA consensus, OmniPath ligrecextra; COLLAGEN signalling; ecm-receptor; KEGG: hsa04512
15. SDC1 (Syndecan-1): listed by CellChatDB (via LIANA), CellChatDB v2, LIANA consensus, OmniPath ligrecextra; COLLAGEN signalling; ecm-receptor; KEGG: hsa04512; stimulation
16. DDR2 (Discoidin domain-containing receptor 2): listed by Cellinker (via LIANA), ConnectomeDB2025, NicheNet v2; inferred from the human pair; PMID 9659900
17. SDC4 (Syndecan-4): listed by CellChatDB (via LIANA), CellChatDB v2, OmniPath ligrecextra; COLLAGEN signalling; ecm-receptor; KEGG: hsa04512; stimulation
18. ITGA2 (Integrin alpha-2): listed by ConnectomeDB2025, NicheNet v2; PMID 10381815, 12123670
19. ITGB1 (Integrin beta-1): listed by ConnectomeDB2025, NicheNet v2; PMID 10381815, 12123670
20. ITGB1+ITGA1: listed by CellPhoneDB v5, ICELLNET v2; Adhesion by Collagen/Integrin; adhesion-adhesion; ECM interaction: COL; PMID 15147720, 26857815, 16988024, 21421911
21. ITGB1+ITGA10: listed by CellPhoneDB v5, ICELLNET v2; Adhesion by Collagen/Integrin; adhesion-adhesion; ECM interaction: COL; PMID 15147720, 26857815, 16988024, 21421911
22. ITGB1+ITGA11: listed by CellPhoneDB v5, ICELLNET v2; Adhesion by Collagen/Integrin; adhesion-adhesion; ECM interaction: COL; PMID 15147720, 26857815, 16988024, 21421911
23. ITGB1+ITGA2: listed by CellPhoneDB v5, ICELLNET v2; Adhesion by Collagen/Integrin; adhesion-adhesion; ECM interaction: COL; PMID 15147720, 26857815, 16988024, 21421911
24. ITGA1 (Integrin alpha-1): listed by NicheNet v2
25. ITGA10 (Integrin alpha-10): listed by NicheNet v2
26. ITGA11 (Integrin alpha-11): listed by NicheNet v2

Ligand: COL4A2
Protein name: Collagen alpha-2(IV) chain